MNXR203648: reaction in the MetaNetX namespace

Reaction: reduced [NADPH--hemoprotein reductase] + campesine A + campesine C + O2 = oxidized [NADPH--hemoprotein reductase] + campesine E + 2 H2O
Not balanced or not checked.
Compounds:
- reduced [NADPH--hemoprotein reductase] (MNXM1090405; rheaG:11964)
- campesine A (MNXM1412239; chebi:232509), C16H24N3, charge 1, SMILES CC(C)[C@H]1CN[C@@H](CC2=CNC3=C2C=CC=C3)C[NH2+]1
- campesine C (MNXM1412241; chebi:232511), C18H26N3O, charge 1, SMILES CC(=O)N1C[C@H](CC2=CNC3=C2C=CC=C3)[NH2+]C[C@@H]1C(C)C
- O2 (MNXM735438; chebi:15379), O2, charge 0, SMILES O=O
- oxidized [NADPH--hemoprotein reductase] (MNXM1090406; rheaG:11965)
- campesine E (MNXM1412245; chebi:232515), C34H47N6O, charge 1, SMILES CC(=O)N1C[C@@H]2CC34C5=CC=CC=C5N[C@@H]3N3C[C@H](C(C)C)[NH2+]CC3CC43C4=CC=CC=C4N[C@@H]3N2C[C@@H]1C(C)C
- H2O (WATER; mnx:WATER), H2O, charge 0, SMILES [H]O[H]

The same reaction in each source database:
- Rhea 82839: campesine C + campesine A + reduced [NADPH--hemoprotein reductase] + O2 = campesine E + oxidized [NADPH--hemoprotein reductase] + 2 H2O + 2 H(+)
